Pathway figure: Treatment of gouty lumbar spinal stenosis: a case report and bioinformatics analysis
Paper: Treatment of gouty lumbar spinal stenosis: a case report and bioinformatics analysis. Xiao Zhang, et al. BMC Musculoskelet Disord. 2025;26(NA). PMC11740643, F5
Automatic matches of the figure's words to Homo sapiens gene names (unchecked): INS, SMAD4, SET, PTEN, EGFR, IFNG, CYC1, APP, CDK2, KLF3, CTSK, 100187907

Caption: a: the FoxO signaling pathway; b: the rheumatoid arthritis (RA) signaling pathway; Red markers in the figure stand for the represent potential targets of action for the treatment of gout combined with lumbar spinal stenosis(LSS)
